Cdc20:phospho-APC/C:Cyclin B:Cdc2 complex (Cdc20:phospho-APC/C:Cyclin B:Cdc2 complex [cytosol])
Signalling relations curated in SPIKE. Organism: Homo sapiens.
Generated from Reactome Cdc20_phospho_APC_C_Cyclin_B_Cdc2_complex__cytosol_1

Complex with members: Cdc20:Phospho-APC/C, cyclin B1*/CDC2